Bacterial cellulose biosynthesis in Xanthomonas citri pv. citri (strain 306)

Class: Glycan metabolism

Member: Cellulose synthase catalytic subunit [UDP-forming], gene bcsA (XAC3518), UniProt P58932, EC 2.4.1.12
  [(1->4)-beta-D-glucosyl](n) + UDP-alpha-D-glucose = [(1->4)-beta-D-glucosyl](n+1) + UDP + H(+) [RHEA:19929]
  Cofactors: Mg(2+)
  Regulation: Activated by bis-(3'-5') cyclic diguanylic acid (c-di-GMP).
  Location: Cell inner membrane; Multi-pass membrane protein
Member: Cyclic di-GMP-binding protein, gene bcsB (XAC3517), UniProt P58933
  Location: Cell inner membrane; Single-pass type I membrane protein
  Function: Binds the cellulose synthase activator, bis-(3'-5') cyclic diguanylic acid (c-di-GMP).
Member: Cellulose synthase operon protein C, gene bcsC (XAC3515), UniProt P58938
  Function: Required for maximal bacterial cellulose synthesis.
Member: Endoglucanase, gene bcsZ (XAC3516), UniProt P58935, EC 3.2.1.4
  Endohydrolysis of (1->4)-beta-D-glucosidic linkages in cellulose, lichenin and cereal beta-D-glucans.
  Location: Secreted
  Function: Hydrolyzes carboxymethylcellulose.
